Data on one enzyme class from the literature (BRENDA)
Reaction: UDP-N-acetyl-alpha-D-glucosamine + poly(ribitol phosphate) = UDP + (N-acetyl-alpha-D-glucosaminyl)poly(ribitol phosphate)

Nathenson, S.G.; Ishimoto, N.; Strominger, J.L. UDP-N-acetylglucosamine: polyribitol phosphate N-acetylglucosaminyltransferase from Staphylococcus aureus (1966), Methods Enzymol., 8, 426-429.
Organisms: Staphylococcus aureus
Natural substrates and products: UDP-N-acetyl-D-glucosamine + poly(ribitol phosphate) => UDP + N-acetyl-D-glucosaminyl-poly(ribitol phosphate) (D-alanyl-N-acetyl-alpha-galactosamine poly(ribitol phosphate) is a less efficient acceptor, poor donor substrate is UDPglucose, no activity with teichoic acid, D-ribitol 5-phosphate or partial alkali hydrolysates of teichoic acid or N-acetyl-galactosamine polyribitol phosphate, UDP-N-acetyl-galactosamine, N-acetyl-galactosamine and N-acetyl-galactosamine phosphate)
Substrates and products: UDP-glucose + poly(ribitol phosphate) -> UDP + glucosyl-poly(ribitol phosphate) (10% of activity with UDP-N-acetyl-D-glucosamine)
Activators (+): Ca2+ (slight activation); Co2+ (slight activation); Mg2+ (8 mM, required for activity); Mn2+ (slight activation)
Inhibitors (-): Cu2+; Fe2+
KM: 0.06 mM for poly(ribitol phosphate); 0.7 mM for UDP-N-acetylglucosamine
pH optimum: 7.5-8.5
Temperature optimum: 37 °C (assay at)
Storage: frozen, N-acetyl-alpha-D-glucosamine transferase, not N-acetyl-beta-D-glucosamine transferase, a few months

Enzyme: EC 2.4.1.70: poly(ribitol-phosphate) N-acetylglucosaminyltransferase.
Class: Transferases > Glycosyltransferases > Hexosyltransferases
Synonyms: acetylglucosaminyltransferase, uridine diphosphoacetylglucosamine-poly(ribitol phosphate), UDP acetylglucosamine-poly(ribitol phosphate) acetylglucosaminyltransferase, uridine diphosphoacetylglucosamine-poly(ribitol phosphate) acetylglucosaminyltransferase
MetaCyc pathways: poly(ribitol phosphate) wall teichoic acid biosynthesis II (S. aureus)
Nathenson 1966, Protein: strains H or Duncan: primarily N-acetyl-beta-glucosamine transfer, strain 3528: N-acetyl-alpha-glucosamine transfer, strain Copenhagen: both transferases